Target: ICAM5
Organism: Homo sapiens
Identifier: Q9UMF0
Protein name: Intercellular adhesion molecule 5

Regulation collected from pathway and interaction resources:
1. ICAM5 (Intercellular adhesion molecule 5) acts on ICAM5 [Cellinker, HINT; PMID 32822567, 25004970]
2. Signalling regulators without a cited paper, each activates ICAM5: APBB1IP [KEGG]
3. Signalling regulators without a cited paper, each inhibits ICAM5: CAPN2 [KEGG]
4. MYCN (N-myc proto-oncogene protein) induces transcription of ICAM5 [HTRI, HTRIdb, DoRothEA confidence D; PMID 16093321]
5. Binding partners, no direction known: PSEN1 [HPRD, Lit-BM-17; PMID 11719200]

Intercellular roles and location: adhesion, cell adhesion, cell surface, cell surface ligand, extracellular, intracellular, ligand, plasma membrane, plasma membrane transmembrane, transmembrane, transmembrane predicted